A compound

[Properties]
* Formula: C14H21ClN2O3S
* Exact mass: 332.0961
* Mol weight: 332.8461

The compound described above: Tos-Lys-CH2Cl
KEGG compound C00896

[Cross-references]
* PubChem: 4152
* ChEBI: 9640
* PDB-CCD: TCK[PDBj]
* NIKKAJI: J23.696I
